4-(4-fluorophenyl)-2-(4-hydroxyphenyl)-5-(4-pyridyl)imidazole
Canis lupus familiaris, Comparative Toxicogenomics Database, MeSH C090942

4-(4-fluorophenyl)-2-(4-hydroxyphenyl)-5-(4-pyridyl)imidazole results in decreased susceptibility to protein modified form:
- MAPK14 (PMID 9688607)

Interactions in context:
- 4-(4-fluorophenyl)-2-(4-hydroxyphenyl)-5-(4-pyridyl)imidazole inhibits the reaction [MAPK14 protein modified form results in increased phosphorylation of and results in increased activity of ATF2 protein] (PMID 9688607)
